# SLC16A4
Organism: Homo sapiens
Identifier: O15374
Protein name: Probable monocarboxylate transporter 5

Regulation collected from pathway and interaction resources:
1. Signalling regulators without a cited paper, each acts on SLC16A4: HLA-E [Fantom5, STRING, iTALK]; PIK3CD-AS1 [Fantom5, iTALK]
2. ESR2 (Estrogen receptor beta) induces transcription of SLC16A4 [HTRI, HTRIdb, DoRothEA confidence D; PMID 20034404]
3. Transcription factors without a cited paper, each regulates transcription of SLC16A4: HIF1A [TFe, DoRothEA confidence A]

Intercellular roles and location: cell surface, intracellular, plasma membrane, transmembrane, transporter